IDH2: pathway-derived functional interactions
Reactome functional interaction network. Organism: Homo sapiens.

IDH2 is acted on by [catalysis] ACAT1, SIRT3.
IDH2 is functionally linked, without direction, to [same complex, shared input] CLPP, CLPX.